PirR - Cyanobacteria
Cyanobacteria, RegPrecise 3

Biological process: Salt stress response
Regulator family: LysR
Regulator type: Transcription factor
Regulation mode: repressor
Genomes: Synechocystis sp. PCC 6803 (2 genes); Synechococcus sp. PCC 7002 (2 genes); Cyanothece sp. ATCC 51142 (1 genes)
Most common sites: TTGTCCCTATTTTGGATGCAA, TTGTCTTTATTGGGGATGCAA, TTGCATCCCCAATAAAGACAA, TTGCATCCAAAATAGGGACAA, TTGTTTCTTTTTGAGATACAT, TTGTCTTTTATTTGGCGGCAA

Regulated gene orthologs, most conserved first:
- pirA (Pirin-like protein): 3 of 3 genomes (sll1773, SYNPCC7002_A2717, cce_2769)
- pirR (Salt stress response transcriptional regulator, LysR family): 2 of 3 genomes (slr1871, SYNPCC7002_A2718)
